Alcaftadine H1-Antihistamine Action (SMP0062881, PW063838)

Organism: Homo sapiens
Category: Metabolite Pathway / Drug Action

Reactions
1. Transport: Calcium [Endoplasmic Reticulum] => Calcium [Cytoplasm]; transporter: Inositol 1,4,5-trisphosphate receptor type 1 (ITPR1)
2. Histamine H1 receptor (Homo sapiens)_Gαq (Homo sapiens)_Guanosine diphosphate_Gβγ (Homo sapiens) (HRH1, GNAQ, GNB1, GNG2) => Histamine_Histamine H1 receptor (Homo sapiens) (HRH1) + Guanosine triphosphate_Gαq (Homo sapiens) (GNAQ) + Gβγ (GNB1, GNG2); in Cell Membrane
3. Water + phosphatidylinositol 4,5-bisphosphate => 1,2-diacyl-sn-glycerol + Inositol 1,4,5-trisphosphate; catalysed by 1-phosphatidylinositol 4,5-bisphosphate phosphodiesterase beta-1 (PLCB1); in Cell Membrane

Regulation
[Guanosine triphosphate:Gαq] activates (+) Phospholipase C, beta 1
Histamine activates (+) [Histamine H1 receptor:Gαq:Guanosine diphosphate:Gβγ]
1,2-Diacyl-sn-glycerol activates (+) protein kinase C beta
Inositol 1,4,5-trisphosphate activates (+) Inositol 1,4,5-trisphosphate receptor type 1 (ITPR1)
protein kinase C beta activates (+) Nuclear factor NF-kappa-B p105 subunit (NFKB1)
Calcium activates (+) protein kinase C beta
Alcaftadine inhibits (-) [Histamine:Histamine H1 receptor]

Linked pathways
Mast Cells Release Histamine via Histamine

Proteins
Gβ (GNB1, P62873); Protein kinase C beta type (PRKCB, P05771); Inositol 1,4,5-trisphosphate receptor type 1 (ITPR1, Q14643); Guanine nucleotide-binding protein G(q) subunit alpha (GNAQ, P50148); 1-phosphatidylinositol 4,5-bisphosphate phosphodiesterase beta-1 (PLCB1, Q9NQ66); Gγ (GNG2, P59768); Nuclear factor NF-kappa-B p105 subunit (NFKB1, P19838); Histamine H1 receptor (HRH1, P35367)

Metabolites
1,2-diacyl-sn-glycerol; Alcaftadine; Calcium; Guanosine diphosphate; Guanosine triphosphate; Histamine; Inositol 1,4,5-trisphosphate; Water; phosphatidylinositol 4,5-bisphosphate

Description
Alcaftadine is a second-generation piperidine H1-antihistamine. H1-antihistamines interfere with the agonist action of histamine at the H1 receptor and are administered to attenuate inflammatory process in order to treat conditions such as allergic rhinitis, allergic conjunctivitis, and urticaria. Reducing the activity of the NF-κB immune response transcription factor through the phospholipase C and the phosphatidylinositol (PIP2) signalling pathways also decreases antigen presentation and the expression of pro-inflammatory cytokines, cell adhesion molecules, and chemotactic factors. Furthermore, lowering calcium ion concentration leads to increased mast cell stability which reduces further histamine release. First-generation antihistamines readily cross the blood-brain barrier and cause sedation and other adverse central nervous system (CNS) effects (e.g. nervousness and insomnia). Second-generation antihistamines are more selective for H1-receptors of the peripheral nervous system (PNS) and do not cross the blood-brain barrier. Consequently, these newer drugs elicit fewer adverse drug reactions.

References
PMID 22035879, PMID 7913608, PMID 2174351, PMID 11118617, PMID 10760467, PMID 9628581, PMID 27108799, PMID 3095147, PMID 16710414, PMID 10833460, PMID 17974005